Reaction: 1-hexadecanoyl-2-tetradecanoyl-sn-glycerol-3-phosphate + ethanolamine = Phosphatidylethanolamine(16:0/14:0) + H2O
Not balanced or not checked.
Compounds:
- 1-hexadecanoyl-2-tetradecanoyl-sn-glycerol-3-phosphate (MNXM1093524; biggM:pa160140)
- ethanolamine (MNXM218; chebi:57603), C2H8NO, charge 1, SMILES [NH3+]CCO
- Phosphatidylethanolamine(16:0/14:0) (MNXM1093845; biggM:pe160140)
- H2O (WATER; mnx:WATER), H2O, charge 0, SMILES [H]O[H]

The same reaction in each source database:
- BiGG: Ethanolamine + H+ + 1-hexadecanoyl-2-tetradecanoyl-sn-glycerol-3-phosphate = H2O H2O + Phosphatidylethanolamine(16:0/14:0)

Names: Phospholipase D (16:0/14:0) (phosphatidylethanolamine)

Source identifiers: BiGG PLDPE_PALM_MYRS_c
MetaNetX MNXR162253
